Organism: Pseudomonas putida (strain ATCC 47054 / DSM 6125 / CFBP 8728 / NCIMB 11950 / KT2440)

Sub-pathway: alpha-D-mannose 1-phosphate from D-fructose 6-phosphate
Step 1 of 2: Alginate biosynthesis protein AlgA, gene algA (PP_1277), UniProt Q88ND5, EC 5.3.1.8, 2.7.7.13
  D-mannose 6-phosphate = D-fructose 6-phosphate [RHEA:12356]
  alpha-D-mannose 1-phosphate + GTP + H(+) = GDP-alpha-D-mannose + diphosphate [RHEA:15229]
  Cofactors: Co(2+)
Step 2 of 2: Phosphomannomutase/phosphoglucomutase, gene algC (PP_5288), UniProt Q88C93, EC 5.4.2.2, 5.4.2.8
  alpha-D-mannose 1-phosphate = D-mannose 6-phosphate [RHEA:11140]
  alpha-D-glucose 1-phosphate = alpha-D-glucose 6-phosphate [RHEA:23536]
  Cofactors: Mg(2+)
  Function: The phosphomannomutase activity produces a precursor for alginate polymerization. The alginate layer causes a mucoid phenotype and provides a protective barrier against host immune defenses and antibiotics. Also involved in core-LPS biosynthesis due to its phosphoglucomutase activity. Essential for biofilm production (By similarity).

Sub-pathway: GDP-alpha-D-mannose from alpha-D-mannose 1-phosphate (GTP route)
Step 1 of 1: Alginate biosynthesis protein AlgA, gene algA (PP_1277), UniProt Q88ND5, EC 5.3.1.8, 2.7.7.13
  D-mannose 6-phosphate = D-fructose 6-phosphate [RHEA:12356]
  alpha-D-mannose 1-phosphate + GTP + H(+) = GDP-alpha-D-mannose + diphosphate [RHEA:15229]
  Cofactors: Co(2+)

Pathway: GDP-alpha-D-mannose biosynthesis (nucleotide-sugar biosynthesis) in Pseudomonas putida (strain ATCC 47054 / DSM 6125 / CFBP 8728 / NCIMB 11950 / KT2440).
